Relations of Homo sapiens TEC in INOH, through Pathway Commons
Pathway Commons derived these pairs by rule from the database's reactions. Any PMIDs belong to those reactions, and may not test the pair. Where INOH names a whole class, such as kinases, every member is listed, tested or not.

TEC changes the state of AKT1 [PMID 13678960, 15996891, 16303314]; AKT2 [PMID 13678960, 15996891, 16303314]; AKT3 [PMID 13678960, 15996891, 16303314].
TEC controls phosphorylation of AKT1 [PMID 15996891, 16303314]; AKT2 [PMID 15996891, 16303314]; AKT3 [PMID 15996891, 16303314].